MNXR171806: reaction in the MetaNetX namespace

Reaction: 2 hydrogencarbonate (MNXM1094693) [side 1] + Fe(2+) (MNXM1370983) [side 1] = 2 hydrogencarbonate (MNXM1094693) [side 2] + Fe(2+) (MNXM1370983) [side 2]
Mass and charge balanced. Transport between compartments.
Compounds:
- hydrogencarbonate (MNXM1094693; chebi:17544), CHO3, charge -1, SMILES [H]OC(=O)[O-]
- Fe(2+) (MNXM1370983; chebi:29033), Fe, charge 2, SMILES [Fe+2]

The same reaction in each source database:
- Rhea 62368: Fe(2+)(out) + 2 hydrogencarbonate(out) = Fe(2+)(in) + 2 hydrogencarbonate(in)
